Organism: Phaseolus lunatus (Lima bean) (Phaseolus limensis)

Sub-pathway: S-adenosyl-L-methionine from L-methionine
Step 1 of 1: S-adenosylmethionine synthase, gene SAMS, UniProt Q8W3Y4, EC 2.5.1.6
  L-methionine + ATP + H2O = S-adenosyl-L-methionine + phosphate + diphosphate [RHEA:21080]
  Cofactors: Mn(2+), Mg(2+), Co(2+), K(+)
  Location: Cytoplasm
  Function: Catalyzes the formation of S-adenosylmethionine from methionine and ATP. The reaction comprises two steps that are both catalyzed by the same enzyme: formation of S-adenosylmethionine (AdoMet) and triphosphate, and subsequent hydrolysis of the triphosphate.
  Evidence for the pathway: by similarity

Pathway: S-adenosyl-L-methionine biosynthesis (amino-acid biosynthesis) in Phaseolus lunatus (Lima bean) (Phaseolus limensis).
